Cg1831 - Corynebacteriaceae
Corynebacteriaceae, RegPrecise 3

Biological process: Iron homeostasis
Regulator family: ArsR
Regulator type: Transcription factor
Regulation mode: repressor
Genomes: Corynebacterium efficiens YS-314 (4 genes); Corynebacterium glutamicum ATCC 13032 (4 genes)
Most common sites: ACTCAATCACCCGTTTGACT, AGTCAAACGGGTGATTGAGT, AGTCAAATGATCATTTGAGT, ACTCAAATGATCATTTGACT

Regulated gene orthologs, most conserved first:
- cg1831 (Predicted Fe-siderophore transport transcriptional regulator, MerR family): 2 of 2 genomes (CE2678, cg1831)
- cg1832 (Predicted Fe-siderophore ABC transporter, permease protein): 2 of 2 genomes (CE2677, cg1832)
- cg1833 (Predicted Fe-siderophore ABC transporter, substrate-binding protein): 2 of 2 genomes (CE2676, cg1833)
- cg1834 (Predicted Fe-siderophore ABC transporter, ATP-binding protein): 2 of 2 genomes (CE2675, cg1834)
